EC 2.1.1.340: 3-aminomethylindole N-methyltransferase (BRENDA)
MetaCyc pathways: gramine biosynthesis

Mulvena, D.; Slaytor, M. N-methyltransferase activities in Phalaris aquatica (1983), Phytochemistry, 22, 47-48.
Organisms: Phalaris aquatica
Substrates and products: 2 S-adenosyl-L-methionine + 3-(aminomethyl)indole -> 2 S-adenosyl-L-homocysteine + gramine (product: overall reaction, two successive N-methylation reactions); 2 S-adenosyl-L-methionine + 3-(methylaminomethyl)indole -> 2 S-adenosyl-L-homocysteine + (1H-indol-3-yl)-N,N-dimethylmethanamine; S-adenosyl-L-methionine + 3-(aminomethyl)indole -> S-adenosyl-L-homocysteine + 3-(methylaminomethyl)indole
Source tissue: leaf (80% of total activity); root (20% of total activity)
Names used: gramme-type N-methyltransferase

Larsson, K.A.; Saheed, S.A.; Gradin, T.; Delp, G.; Karpinska, B.; Botha, C.E.; Jonsson, L.M. Differential regulation of 3-aminomethylindole/N-methyl-3-aminomethylindole N-methyltransferase and gramine in barley by both biotic and abiotic stress conditions (2011), Plant Physiol. Biochem., 49, 96-102.
Organisms: Hordeum vulgare, Hordeum vulgare subsp. vulgare
Protein: Q96565 [Hordeum vulgare subsp. vulgare]
Substrates and products: 2 S-adenosyl-L-methionine + 3-aminomethylindole -> 2 S-adenosyl-L-homocysteine + gramine (product: overall reaction, two successive N-methylation reactions) [Hordeum vulgare subsp. vulgare]; 2 S-adenosyl-L-methionine + N-methyl-3-aminomethylindole -> 2 S-adenosyl-L-homocysteine + (1H-indol-3-yl)-N,N-dimethylmethanamine [Hordeum vulgare subsp. vulgare]; no substrate: caffeic acid [Hordeum vulgare subsp. vulgare]; S-adenosyl-L-methionine + 3-aminomethylindole -> S-adenosyl-L-homocysteine + N-methyl-3-aminomethylindole [Hordeum vulgare subsp. vulgare]
Activators (+): gramine levels, but not NMT expression, is increased in barley due to drought and abscisic acid treatment [Hordeum vulgare]
KM: 0.077 mM for 3-aminomethylindole (pH 7.5, 30°C) [Hordeum vulgare subsp. vulgare]; 0.148 mM for S-adenosyl-L-methionine (pH 7.5, 30°C) [Hordeum vulgare subsp. vulgare]; 0.184 mM for N-methyl-3-aminomethylindole (pH 7.5, 30°C) [Hordeum vulgare subsp. vulgare]
Expression: up-regulated (expression is induced by methyl jasmonate. Infestation by Rhopalosiphum padi and Metopolophium dirhodum results in higher expression in the doubled haploid line 5172-28:4. None of the aphide-plant combinations displays increased gramine levels, and the increased abundance of transcript in aphid-infested DH28:4 does not lead to higher amounts of NMT protein or NMT enzyme activity) [Hordeum vulgare]
Subunits: x * 43000, SDS-PAGE [Hordeum vulgare subsp. vulgare]
Molecular weight: 43000 Da (x * 43000, SDS-PAGE) [Hordeum vulgare subsp. vulgare]
Cloning: expression in Escherichia coli [Hordeum vulgare subsp. vulgare]
Names used: NMT [Hordeum vulgare]

Leland, T.J.; Hanson, A.D. Induction of a specific N-methyltransferase enzyme by long-term heat stress during barley leaf growth (1985), Plant Physiol., 79, 451-457.
Organisms: Hordeum vulgare
Substrates and products: 2 S-adenosyl-L-methionine + 3-aminomethylindole -> 2 S-adenosyl-L-homocysteine + gramine (product: overall reaction); 2 S-adenosyl-L-methionine + N-methyl-3-aminomethylindole -> 2 S-adenosyl-L-homocysteine + (1H-indol-3-yl)-N,N-dimethylmethanamine; no substrate: tryptamine. Poor substrate: tyramine; S-adenosyl-L-methionine + 3-aminomethylindole -> S-adenosyl-L-homocysteine + N-methyl-3-aminomethylindole
Inhibitors (-): potassium phosphate; sodium carbonate
Function: physiological function (activity in expanding fifth leaves is increased 8- to 20fold by growth at high temperatures(35°C day/30°C night) compared to cool temperatures (15°C/10°C). Several days of high temperature are required for full induction of activity. No induction occurs in leaves which completed expansion in cool conditions before exposure to high temperature)
Source tissue: leaf (first leaves synthesize gramine constitutively); no activity in seedling
Subunits: monomer (1 * 43000, SDS-PAGE)
Molecular weight: 43000 Da (1 * 43000, SDS-PAGE); 45000 Da (gel filtration)
pH optimum: 9
Storage: freeze-thawing reduces activity by 50%; leaf extract, 4°C, 75% residual activity after 4 days